Curated chemical-gene interactions, Comparative Toxicogenomics Database
Organism: Rattus norvegicus

Effects on cell and tissue processes:
- the compound results in increased glycogen catabolic process, in Hepatocytes (PMID 14577594)
- the compound promotes the reaction [Dinoprostone results in increased vasodilation], in Kidney (PMID 10747002)

Compound: 4-(3-Butoxy-4-methoxybenzyl)-2-imidazolidinone (MeSH D012368)
